Organism: Homo sapiens

Ligands in cell-cell communication lists:
- VCAN (Versican core protein): listed by Cellinker (via LIANA)

Receptor: TNR
Protein name: Tenascin-R